naftopidil
Homo sapiens, Comparative Toxicogenomics Database, MeSH C064357

Naftopidil results in decreased phosphorylation of protein:
- AKT1 (PMID 29374705)

Naftopidil affects the expression of protein:
- MAP1LC3B (PMID 29374705)

Interactions in context:
- [naftopidil co-treated with chloroquine diphosphate] results in decreased phosphorylation of AKT1 protein (PMID 29374705)

Effects on cell and tissue processes:
- naftopidil results in increased autophagy, in Stomach, Cell Line, Tumor (PMID 29374705)
- naftopidil affects cellular calcium ion homeostasis, in Neurons, Cell Line, Tumor (PMID 34748853)
- [naftopidil affects cellular calcium ion homeostasis] which results in increased abundance of Calcium, in Neurons, Cell Line, Tumor (PMID 34748853)
- naftopidil results in decreased cellular metabolic process, in Neurons, Cell Line, Tumor (PMID 34748853)
- naftopidil results in increased positive regulation of apoptotic process, in Stomach, Cell Line, Tumor (PMID 29374705)
- naftopidil affects reactive oxygen species metabolic process, in Neurons, Cell Line, Tumor (PMID 34748853)
- [naftopidil affects reactive oxygen species metabolic process] which results in decreased abundance of Reactive Oxygen Species, in Neurons, Cell Line, Tumor (PMID 34748853)
